EC 2.7.1.88: dihydrostreptomycin-6-phosphate 3'alpha-kinase

Reaction catalysed:
- dihydrostreptomycin 6-phosphate + ATP = dihydrostreptomycin 3'alpha,6-bisphosphate + ADP + H(+)
Comments:
- 3'-Deoxydihydrostreptomycin 6-phosphate can also act as acceptor.
Class: Transferases (EC 2.-.-.-) > Transferring phosphorus-containing groups (EC 2.7.-.-) > Phosphotransferases with an alcohol group as acceptor (EC 2.7.1.-)
Rhea reactions: dihydrostreptomycin 6-phosphate + ATP = dihydrostreptomycin 3'alpha,6-bisphosphate + ADP + H(+) (RHEA:16281)
